Type: protein
Organism: Homo sapiens

Targets:
- [this protein] up-regulates the activity of PDHA1 by dephosphorylation. PMID 20208177
- [this protein] down-regulates SMAD1 by dephosphorylation. PMID 16510868

Regulator: PDP2
Identifier: Q9P2J9
Protein name: [Pyruvate dehydrogenase [acetyl-transferring]]-phosphatase 2, mitochondrial